MNXR197485: N(omega)-hydroxy-L-arginine amidinohydrolase

Reaction: N(omega)-hydroxy-L-arginine + H2O = hydroxyurea + L-ornithine
Mass and charge balanced.
Compounds:
- N(omega)-hydroxy-L-arginine (MNXM1371096; chebi:60107), C6H15N4O3, charge 1, SMILES [NH2+]=C(NO)NCCC[C@H]([NH3+])C(=O)[O-]
- H2O (WATER; mnx:WATER), H2O, charge 0, SMILES [H]O[H]
- hydroxyurea (MNXM56954; chebi:44423), CH4N2O2, charge 0, SMILES [H]ON([H])C(=O)N([H])[H]
- L-ornithine (MNXM741175; chebi:46911), C5H13N2O2, charge 1, SMILES [NH3+]CCC[C@H]([NH3+])C(=O)[O-]
EC numbers: 3.5.3.25 (N(omega)-hydroxy-L-arginine amidinohydrolase)

The same reaction in each source database:
- KEGG R10466 (N(omega)-hydroxy-L-arginine amidinohydrolase): N(omega)-Hydroxyarginine + H2O <=> L-Ornithine + Hydroxyurea
- MetaCyc RXN-14457: Nomega-hydroxy-L-arginine + H2O => L-ornithine + hydroxyurea
- Rhea 36791: N(omega)-hydroxy-L-arginine + H2O = hydroxyurea + L-ornithine
- ModelSEED rxn40260 (N(omega)-hydroxy-L-arginine amidinohydrolase): H2O + N-(omega)-Hydroxyarginine = Ornithine + Hydroxyurea
